RHEA:63992: 5-fluorocytidine + ATP = 5-fluorocytidine 5'-phosphate + ADP + H(+)

Left side:
- 5-fluorocytidine: CHEBI:38190; formula C9H12FN3O5, charge 0; SMILES Nc1nc(=O)n([C@@H]2O[C@H](CO)[C@@H](O)[C@H]2O)cc1F
- ATP [ATP(4−)]: CHEBI:30616; formula C10H12N5O13P3, charge -4; SMILES Nc1ncnc2c1ncn2[C@@H]1O[C@H](COP(=O)([O-])OP(=O)([O-])OP(=O)([O-])[O-])[C@@H](O)[C@H]1O
Right side:
- 5-fluorocytidine 5'-phosphate [5-fluorocytidine 5'-monophosphate(2−)]: CHEBI:149648; formula C9H11FN3O8P, charge -2; SMILES Nc1nc(=O)n([C@@H]2O[C@H](COP(=O)([O-])[O-])[C@@H](O)[C@H]2O)cc1F
- ADP [ADP(3−)]: CHEBI:456216; formula C10H12N5O10P2, charge -3; SMILES Nc1ncnc2c1ncn2[C@@H]1O[C@H](COP(=O)([O-])OP(=O)([O-])[O-])[C@@H](O)[C@H]1O
- H(+) [hydron]: CHEBI:15378; formula H, charge 1; SMILES [H+]
Reaction SMILES (left to right): NC1=NC(=O)N([C@@H]2O[C@H](CO)[C@@H](O)[C@H]2O)C=C1F.NC1=NC=NC2=C1N=CN2[C@@H]1O[C@H](COP(=O)([O-])OP(=O)([O-])OP(=O)([O-])[O-])[C@@H](O)[C@H]1O>>NC1=NC(=O)N([C@@H]2O[C@H](COP(=O)([O-])[O-])[C@@H](O)[C@H]2O)C=C1F.NC1=NC=NC2=C1N=CN2[C@@H]1O[C@H](COP(=O)([O-])OP(=O)([O-])[O-])[C@@H](O)[C@H]1O.[H+]
Status: approved, chemically balanced.

Literature: PMID:11306702
